Relations of Homo sapiens AXIN2 in PhosphoSitePlus, through Pathway Commons

AXIN2 has its phosphorylation controlled by PLK1 [PMID 26438599].